Organism: Staphylococcus aureus (strain Mu3 / ATCC 700698)

Sub-pathway: XMP from xanthine
Step 1 of 1: Xanthine phosphoribosyltransferase, gene xpt (SAHV_0385), UniProt A7WY89, EC 2.4.2.22
  XMP + diphosphate = xanthine + 5-phospho-alpha-D-ribose 1-diphosphate [RHEA:10800]
  Location: Cytoplasm
  Function: Converts the preformed base xanthine, a product of nucleic acid breakdown, to xanthosine 5'-monophosphate (XMP), so it can be reused for RNA or DNA synthesis.
  Evidence for the pathway: by sequence model

Pathway: XMP biosynthesis via salvage pathway (purine metabolism) in Staphylococcus aureus (strain Mu3 / ATCC 700698).
